Dias2019 - GSM model of S. pneumoniae R6 (BioModels BIOMD0000001090): Galactose metabolism
Organism: Streptococcus pneumoniae R6
14 reactions and 17 genes.

- H2O + Stachyose -> D-Galactose + Raffinose in the cytoplasmic. Stachyose+H2O=>Raffinose+D-Galactose (EC 3.2.1.22), encoded by aga.
- ATP + D-Galactose -> alpha-D-Galactose 1-phosphate + ADP in the cytoplasmic. ATP+D-Galactose=>ADP+alpha-D-Galactose1-phosphate (EC 2.7.1.6), encoded by galK.
- UDP-glucose + alpha-D-Galactose 1-phosphate <-> UDP-alpha-D-galactose + D-Glucose 1-phosphate in the cytoplasmic. UDP-glucose+alpha-D-Galactose1-phosphate<=>D-Glucose1-phosphate+UDP-alpha-D-galactose (EC 2.7.7.12), encoded by galT or galT.
- 2 UDP-alpha-D-galactose + H2O -> 2 H+ + Galactan + 2 UDP in the cytoplasmic. 2UDP-alpha-D-galactose+H2O=>Galactan+2UDP+2H+, no gene assigned.
- H2O + 2 H+ + Galactan -> 2 D-Galactose in the cytoplasmic. Galactan+H2O+2H+=>2D-Galactose (EC 3.2.1.23), encoded by bgaC or bgaA.
- UDP-glucose <-> UDP-alpha-D-galactose in the cytoplasmic. UDP-glucose<=>UDP-alpha-D-galactose (EC 5.1.3.2), encoded by galE or galE.
- D-Glucose 1-phosphate <-> alpha-D-Glucose 6-phosphate in the cytoplasmic. D-Glucose1-phosphate<=>alpha-D-Glucose6-phosphate (EC 5.4.2.2), encoded by pgm.
- D-Glucose 1-phosphate + UTP -> UDP-glucose + Diphosphate in the cytoplasmic. UTP+D-Glucose1-phosphate=>Diphosphate+UDP-glucose (EC 2.7.7.9), encoded by galU.
- H2O + Lactose -> alpha-D-Glucose + D-Galactose in the cytoplasmic. Lactose+H2O=>alpha-D-Glucose+D-Galactose (EC 3.2.1.108, 3.2.1.23), encoded by bgaC or bgaA.
- alpha-D-Glucose + ATP -> alpha-D-Glucose 6-phosphate + ADP in the cytoplasmic. ATP+alpha-D-Glucose=>ADP+alpha-D-Glucose6-phosphate (EC 2.7.1.1, 2.7.1.2), encoded by glcK.
- H2O + Lactose 6-phosphate -> beta-D-Glucose + D-Galactose 6-phosphate in the cytoplasmic. Lactose6-phosphate+H2O=>beta-D-Glucose+D-Galactose6-phosphate (EC 3.2.1.85), encoded by lacG or lacG.
- D-Galactose 6-phosphate -> D-Tagatose 6-phosphate in the cytoplasmic. D-Galactose6-phosphate=>D-Tagatose6-phosphate (EC 5.3.1.26), encoded by lacB or lacA.
- ATP + D-Tagatose 6-phosphate -> ADP + D-Tagatose 1,6-bisphosphate in the cytoplasmic. D-Tagatose6-phosphate+ATP=>D-Tagatose1,6-bisphosphate+ADP (EC 2.7.1.11, 2.7.1.144, 2.7.1.56), encoded by fruB or fruB or pfkA or lacC or lacC.
- D-Tagatose 1,6-bisphosphate -> D-Glyceraldehyde 3-phosphate + Glycerone phosphate in the cytoplasmic. D-Tagatose1,6-bisphosphate=>Glyceronephosphate+D-Glyceraldehyde3-phosphate (EC 4.1.2.40), encoded by lacD or IS1167.